L-threonine biosynthesis in Pseudomonas aeruginosa (strain UCBPP-PA14)

Class: Amino-acid biosynthesis

Sub-pathway: L-threonine from L-aspartate
Step 4 of 5: Homoserine kinase, gene thrB (PA14_72510), UniProt Q02DL4, EC 2.7.1.39
  L-homoserine + ATP = O-phospho-L-homoserine + ADP + H(+) [RHEA:13985]
  Evidence for the pathway: by sequence model
